ModelSEED biochemistry: EC 1.1.1 (part 19 of 21)

2397 reactions.

rxn30328 | 3-(4-hydroxyphenyl-)lactate formation | NADH + H+ + p-hydroxyphenylpyruvate => NAD + HPL | EC 1.1.1.222, 1.1.1.237; dG'0 -8.3 +/- 2.1 kcal/mol (dGPredictor); KEGG R03336; MetaCyc HYDROXYPHENYLPYRUVATE-REDUCTASE-RXN; BiGG 34HPLFM; also called 4-hydroxyphenyllactate:NAD+ oxidoreductase; HPRP; hydroxyphenylpyruvate reductase; obsolete duplicate of rxn02392
rxn02336 | (-)-trans-isopiperitenol:NAD+ oxidoreductase | NAD + (-)-trans-Isopiperitenol <=> NADH + H+ + Isopiperitenone | EC 1.1.1.223; dG'0 2.2 +/- 0.4 kcal/mol (eQuilibrator); KEGG R03261; MetaCyc ISOPIPERITENOL-DEHYDROGENASE-RXN; also called isopiperitenol dehydrogenase
rxn19950 | (-)-trans-isopiperitenol:NAD+ oxidoreductase | NAD + (-)-trans-Isopiperitenol <=> NADH + H+ + (-)-Isopiperitenone | EC 1.1.1.223; dG'0 2.2 +/- 0.4 kcal/mol (eQuilibrator); KEGG R03261; MetaCyc ISOPIPERITENOL-DEHYDROGENASE-RXN; Rhea 20860, 20861, 20862, 20863; also called isopiperitenol dehydrogenase
rxn01328 | D-mannitol-1-phosphate:NADP+ 6-oxidoreductase | NADP + D-mannitol, 1-(dihydrogenphosphate) <=> NADPH + H+ + D-mannose-6-phosphate | EC 1.1.1.224; dG'0 0.9 +/- 0.0 kcal/mol (openTECR); KEGG R01817; MetaCyc MANNOSE-6-PHOSPHATE-6-REDUCTASE-RXN; Rhea 14925, 14926, 14927, 14928; also called 6-phosphomannose reductase; Mannose-6-phosphate 6-reductase; NADP-dependent mannose-6-P:mannitol-1-P oxidoreductase; NADPH-dependent M6P reductase
rxn20179 | mannose-6-phosphate reductase | NADP + D-mannitol, 1-(dihydrogenphosphate) <=> NADPH + H+ + D-mannose-6-phosphate | EC 1.1.1.224; dG'0 0.9 +/- 0.0 kcal/mol (openTECR); KEGG R01817; MetaCyc MANNOSE-6-PHOSPHATE-6-REDUCTASE-RXN; Rhea 14925, 14926, 14927, 14928; also called 6-phosphomannose reductase; D-mannitol-1-phosphate:NADP+ 6-oxidoreductase; Mannose-6-phosphate 6-reductase; NADP-dependent mannose-6-P:mannitol-1-P oxidoreductase; obsolete duplicate of rxn01328, rxn31904, rxn31921
rxn31904 | Mannose-6-phosphate 6-reductase | NADP + D-mannitol, 1-(dihydrogenphosphate) <=> NADPH + H+ + D-mannose-6-phosphate | EC 1.1.1.224; dG'0 0.9 +/- 0.0 kcal/mol (openTECR); KEGG R01817; MetaCyc MANNOSE-6-PHOSPHATE-6-REDUCTASE-RXN; Rhea 14925, 14926, 14927, 14928; also called 6-phosphomannose reductase; D-mannitol-1-phosphate:NADP+ 6-oxidoreductase; NADP-dependent mannose-6-P:mannitol-1-P oxidoreductase; NADPH-dependent M6P reductase; obsolete duplicate of rxn01328, rxn20179, rxn31921
rxn31921 | Mannose-6-phosphate 6-reductase | NADP + D-mannitol, 1-(dihydrogenphosphate) <=> NADPH + H+ + D-mannose-6-phosphate | EC 1.1.1.224; dG'0 0.9 +/- 0.0 kcal/mol (openTECR); KEGG R01817; MetaCyc MANNOSE-6-PHOSPHATE-6-REDUCTASE-RXN; Rhea 14925, 14926, 14927, 14928; also called 6-phosphomannose reductase; D-mannitol-1-phosphate:NADP+ 6-oxidoreductase; NADP-dependent mannose-6-P:mannitol-1-P oxidoreductase; NADPH-dependent M6P reductase; obsolete duplicate of rxn01328, rxn20179, rxn31904
rxn02637 | chlordecone-alcohol:NADP+ 2-oxidoreductase | NADP + Chlordecone alcohol <=> NADPH + H+ + Kepone | EC 1.1.1.225; KEGG R03716; MetaCyc CHLORDECONE-REDUCTASE-RXN; Rhea 14401, 14402, 14403, 14404; also called CDR; chlordecone reductase
rxn02999 | trans-4-hydroxycyclohexanecarboxylate:NAD+ 4-oxidoreductase | NAD + trans-4-Hydroxycyclohexanecarboxylate <=> NADH + H+ + 4-Oxocyclohexanecarboxylate | EC 1.1.1.226; dG'0 2.2 +/- 0.4 kcal/mol (eQuilibrator); KEGG R04307; MetaCyc 1.1.1.226-RXN; Rhea 17429, 17430, 17431, 17432; also called 4-hydroxycyclohexanecarboxylate dehydrogenase; trans-4-hydroxycyclohexanecarboxylate dehydrogenase
rxn02111 | (-)-borneol:NAD+ oxidoreductase | NAD + Borneol <=> NADH + H+ + (-)-Camphor | EC 1.1.1.227; dG'0 2.2 +/- 0.4 kcal/mol (eQuilibrator); KEGG R02945; MetaCyc --BORNEOL-DEHYDROGENASE-RXN; Rhea 68828, 68829, 68830, 68831; also called (-)-borneol dehydrogenase
rxn15382 | (-)-borneol:NAD+ oxidoreductase | NAD + (-)-Borneol <=> NADH + H+ + D-Camphor | EC 1.1.1.227; dG'0 2.2 +/- 0.4 kcal/mol (eQuilibrator); KEGG R02945
rxn39372 | (-)-borneol:NAD+ oxidoreductase | NAD + (-)-Borneol <=> NADH + H+ + (-)-Camphor | EC 1.1.1.227; dG'0 2.2 +/- 0.4 kcal/mol (eQuilibrator); KEGG R02945; MetaCyc --BORNEOL-DEHYDROGENASE-RXN
rxn02659 | (+)-cis-Sabinol:NAD+ oxidoreductase | NAD + (+)-cis-Sabinol <=> NADH + H+ + (+)-Sabinone | EC 1.1.1.228; dG'0 2.2 +/- 0.4 kcal/mol (eQuilibrator); KEGG R03745; MetaCyc +-SABINOL-DEHYDROGENASE-RXN; Rhea 18329, 18330, 18331, 18332; also called (+)-cis-sabinol dehydrogenase; (+)-sabinol dehydrogenase
rxn03045 | diethyl-(2R,3R)-2-methyl-3-hydroxysuccinate:NADP+ 3-oxidoreductase | NADP + Diethyl (2R,3R)-2-methyl-3-hydroxysuccinate <=> NADPH + H+ + Diethyl oxalpropionate | EC 1.1.1.229; dG'0 6.3 +/- 0.3 kcal/mol (eQuilibrator); KEGG R04387; MetaCyc 1.1.1.229-RXN; Rhea 21008, 21009, 21010, 21011; also called diethyl 2-methyl-3-oxosuccinate reductase
rxn02868 | 3alpha-hydroxyglycyrrhetinate:NADP+ 3-oxidoreductase | NADP + 3alpha-Hydroxyglycyrrhetinate <=> NADPH + H+ + 3-Oxoglycyrrhetinate | EC 1.1.1.230; dG'0 2.2 +/- 0.4 kcal/mol (eQuilibrator); KEGG R04099; MetaCyc 1.1.1.230-RXN; Rhea 20816, 20817, 20818, 20819; also called 3alpha-hydroxyglycyrrhetinate dehydrogenase
rxn02513 | (5Z,13E)-(15S)-6,9alpha-epoxy-11alpha,15-dihydroxyprosta-5,13-dienoate:NADP+ 15-oxidoreductase | NADP + PGI2 <=> NADPH + H+ + (5Z,13E)-6,9alpha-Epoxy-11alpha-hydroxy-15-oxoprosta-5,13-dienoate | EC 1.1.1.231; dG'0 6.4 +/- 0.3 kcal/mol (eQuilibrator); KEGG R03520; MetaCyc 1.1.1.231-RXN; Rhea 21420, 21421, 21422, 21423; also called (5Z,13E)-(15S)-6,9alpha-epoxy-11alpha,15-dihydroxyprosta-5,13-; 15-hydroxyprostaglandin-I dehydrogenase (NADP); 15-hydroxyprostaglandin-I dehydrogenase (NADP+); NADP+-dependent PGI2-specific 15-hydroxyprostaglandin dehydrogenase
rxn03112 | (15S)-15-Hydroxy-5,8,11-cis-13-trans-icosatetraenoate:NAD+ 15-oxidoreductase | NAD + 15(S)-HETE <=> NADH + H+ + 15-OxoETE | EC 1.1.1.232; dG'0 6.4 +/- 0.3 kcal/mol (eQuilibrator); KEGG R04517; MetaCyc 1.1.1.232-RXN; Rhea 23260, 23261, 23262, 23263; also called (15S)-15-Hydroxy-5,8,11-cis-13-trans-icosatetraenoate:NAD+; (15S)-15-hydroxy-5,8,11-cis-13-trans-icosatetraenoate:NAD(P)+ 15-oxidoreductase; 15-hydroxyeicosatetraenoate dehydrogenase; 15-hydroxyicosatetraenoate dehydrogenase
rxn03113 | (15S)-15-Hydroxy-5,8,11-cis-13-trans-icosatetraenoate:NADP+ 15-oxidoreductase | NADP + 15(S)-HETE <=> NADPH + H+ + 15-OxoETE | EC 1.1.1.232; dG'0 6.4 +/- 0.3 kcal/mol (eQuilibrator); KEGG R04518; MetaCyc 1.1.1.232-RXN, RXN-23431; Rhea 23264, 23265, 23266, 23267; also called (15S)-15-Hydroxy-5,8,11-cis-13-trans-icosatetraenoate:NADP+; (15S)-15-hydroxy-5,8,11-cis-13-trans-icosatetraenoate:NAD(P)+ 15-oxidoreductase; 15-hydroxyeicosatetraenoate dehydrogenase; 15-hydroxyicosatetraenoate dehydrogenase
rxn16870 | 15-hydroxyicosatetraenoate dehydrogenase | 15(S)-HETE + NAD-P-OR-NOP <=> H+ + 15-OxoETE + NADH-P-OR-NOP | EC 1.1.1.232; MetaCyc 1.1.1.232-RXN; also called (15S)-15-hydroxy-5,8,11-cis-13-trans-icosatetraenoate:NAD(P)+ 15-oxidoreductase; 15-hydroxyeicosatetraenoate dehydrogenase
rxn06207 | N-acyl-D-mannosamine:NAD+ 1-oxidoreductase | NAD + N-Acyl-D-mannosamine <=> NADH + H+ + N-Acyl-D-mannosaminolactone | EC 1.1.1.233; KEGG R02651
rxn20232 | N-acetyl-D-mannosamine dehydrogenase | NAD + CPD-1109 <=> NADH + H+ + CPD-154 | EC 1.1.1.233; MetaCyc N-ACYLMANNOSAMINE-1-DEHYDROGENASE-RXN; also called N-acyl-D-mannosamine dehydrogenase; N-acyl-D-mannosamine:NAD+ 1-oxidoreductase; N-acylmannosamine 1-dehydrogenase; N-acylmannosamine dehydrogenase
rxn02709 | (2S)-Flavan-4-ol:NADP+ 4-oxidoreductase | NADP + (2S)-Flavan-4-ol <=> NADPH + H+ + (2S)-Flavanone | EC 1.1.1.234; dG'0 2.2 +/- 0.4 kcal/mol (eQuilibrator); KEGG R03827; MetaCyc FLAVANONE-4-REDUCTASE-RXN; Rhea 11228, 11229, 11230, 11231; also called flavanone 4-reductase
rxn03352 | (2S)-flavan-4-ol:NADP+ 4-oxidoreductase | NADP + Luteoforol <=> NADPH + H+ + Eriodictyol | EC 1.1.1.234; dG'0 2.1 +/- 0.4 kcal/mol (eQuilibrator); KEGG R04901; MetaCyc RXN-14422; also called cis-3,4-leucopelargonidin:NADP+ 4-oxidoreductase; eridictyol 4-reductase
rxn04462 | (2S)-flavan-4-ol:NADP+ 4-oxidoreductase | NADPH + H+ + Naringenin <=> NADP + Apiforol | EC 1.1.1.234; dG'0 -2.1 +/- 0.4 kcal/mol (eQuilibrator); KEGG R06610; MetaCyc RXN-14425; also called cis-3,4-leucopelargonidin:NADP+ 4-oxidoreductase
rxn28897 | RXNBWI-8002.c | NADPH + H+ + Naringenin <=> NADP + apiferol | EC 1.1.1.234
rxn31263 | dihydroflavonol 4-reductase (dihydrokaempferol 4-reductase) (DFR) | NADPH + H+ + Eriodictyol <=> NADP + Luteoforol | EC 1.1.1.234; not balanced as written (CPDFORMERROR)
rxn38699 | RXNBWI-7955.c | NADP + 3-Deoxyleucocyanidin <=> NADPH + H+ + Eriodictyol | EC 1.1.1.234
rxn02606 | coformycin:NADP+ 8-oxidoreductase | NADP + Coformycin <=> NADPH + H+ + 8-Oxocoformycin | EC 1.1.1.235; KEGG R03667; MetaCyc 8-OXOCOFORMYCIN-REDUCTASE-RXN; Rhea 23168, 23169, 23170, 23171; also called 8-ketodeoxycoformycin reductase; 8-oxocoformycin reductase
rxn40831 | unnamed reaction | NADPH + 2 H+ => NADP + Coformycin | EC 1.1.1.235; MetaCyc 8-OXOCOFORMYCIN-REDUCTASE-RXN; not balanced as written (MI:C:-11/H:-13/N:-4/O:-5|CI:1)
rxn04565 | pseudotropine:NADP+ 3-oxidoreductase | NADPH + H+ + Tropinone <=> NADP + Pseudotropine | EC 1.1.1.236; dG'0 -2.1 +/- 0.4 kcal/mol (eQuilibrator); KEGG R06734; MetaCyc TROPINONE-REDUCTASE-RXN; Rhea 24244, 24245, 24246, 24247; also called TR-II; pseudotropine forming tropinone reductase; tropinone (psi-tropine-forming) reductase; tropinone reductase (ambiguous)
rxn02419 | 4-Hydroxyphenyllactate:NAD+ oxidoreductase | NAD + 3-(3,4-Dihydroxyphenyl)lactate <=> NADH + H+ + 3-(3,4-Dihydroxyphenyl)pyruvate | EC 1.1.1.237; dG'0 6.4 +/- 0.3 kcal/mol (eQuilibrator); KEGG R03373
rxn24341 | RXN-7632.c | NADPH + H+ + 3-(3,4-Dihydroxyphenyl)pyruvate <=> NADP + R(+)-3,4-dihydroxyphenyllactate | EC 1.1.1.237; dG'0 -6.4 +/- 0.3 kcal/mol (eQuilibrator); MetaCyc RXN-7632; Rhea 57704, 57705, 57706, 57707; also called 4-Hydroxyphenyllactate:NAD+ oxidoreductase
rxn32725 | 4-Hydroxyphenyllactate:NAD+ oxidoreductase | NADPH + H+ + 3-(3,4-Dihydroxyphenyl)pyruvate <=> NADP + R(+)-3,4-dihydroxyphenyllactate | EC 1.1.1.237; dG'0 -6.4 +/- 0.3 kcal/mol (eQuilibrator); MetaCyc RXN-7632; Rhea 57704, 57705, 57706, 57707; obsolete duplicate of rxn24341
rxn02498 | 12beta-hydroxysteroid:NADP+ 12-oxidoreductase | NADP + 3alpha,7alpha,12beta-Trihydroxy-5beta-cholanate <=> NADPH + H+ + 3alpha,7alpha-Dihydroxy-12-oxo-5beta-cholanate | EC 1.1.1.238; dG'0 2.2 +/- 0.4 kcal/mol (eQuilibrator); KEGG R03495; MetaCyc 12-BETA-HYDROXYSTEROID-DEHYDROGENASE-RXN; Rhea 21424, 21425, 21426, 21427; also called 12beta-hydroxy steroid (nicotinamide adenine dinucleotide phosphate) dehydrogenase; 12beta-hydroxysteroid dehydrogenase
rxn01336 | Testosterone:NAD+ 17-oxidoreductase | NAD + Testosterone <=> NADH + H+ + Androstenedione | EC 1.1.1.239, 1.1.1.51, 1.1.1.63; dG'0 -0.4 +/- 1.7 kcal/mol (openTECR); KEGG R01836; MetaCyc 1.1.1.239-RXN, 1.1.1.51-RXN, TESTOSTERONE-17-BETA-DEHYDROGENASE-RXN; Rhea 14929, 14930, 14931, 14932; also called 17-ketoreductase; 17beta-HSD; 17beta-hydroxysteroid:NAD+ 17-oxidoreductase; 3-alpha (17-beta)-hydroxysteroid dehydrogenase (NAD+)
rxn31863 | 3-alpha (17-beta)-hydroxysteroid dehydrogenase (NAD+) | NAD + Testosterone <=> NADH + H+ + Androstenedione | EC 1.1.1.239, 1.1.1.51, 1.1.1.63; dG'0 -0.4 +/- 1.7 kcal/mol (openTECR); KEGG R01836; MetaCyc 1.1.1.239-RXN, 1.1.1.51-RXN, TESTOSTERONE-17-BETA-DEHYDROGENASE-RXN; Rhea 14929, 14930, 14931, 14932; also called 17-ketoreductase; 17beta-HSD; 17beta-hydroxysteroid:NAD+ 17-oxidoreductase; Testosterone:NAD+ 17-oxidoreductase; obsolete duplicate of rxn01336, rxn31878
rxn31878 | 3-alpha (17-beta)-hydroxysteroid dehydrogenase (NAD+) | NAD + Testosterone <=> NADH + H+ + Androstenedione | EC 1.1.1.239, 1.1.1.51, 1.1.1.63; dG'0 -0.4 +/- 1.7 kcal/mol (openTECR); KEGG R01836; MetaCyc 1.1.1.239-RXN, 1.1.1.51-RXN, TESTOSTERONE-17-BETA-DEHYDROGENASE-RXN; Rhea 14929, 14930, 14931, 14932; also called 17-ketoreductase; 17beta-HSD; 17beta-hydroxysteroid:NAD+ 17-oxidoreductase; Testosterone:NAD+ 17-oxidoreductase; obsolete duplicate of rxn01336, rxn31863
rxn00893 | N-Acetyl-D-glucosamine:NAD+ 1-oxidoreductase | H2O + NAD + N-Acetyl-D-glucosamine <=> NADH + 2 H+ + N-Acetyl-D-glucosaminate | EC 1.1.1.240; dG'0 -6.4 +/- 0.6 kcal/mol (eQuilibrator); KEGG R01202
rxn15156 | N-Acetyl-D-glucosamine:NAD+ 1-oxidoreductase | H2O + NAD + N-Acetyl-beta-D-glucosamine <=> NADH + 2 H+ + N-Acetyl-D-glucosaminate | EC 1.1.1.240; dG'0 -7.0 +/- 0.5 kcal/mol (eQuilibrator); KEGG R01202
rxn20228 | N-acetylhexosamine dehydrogenase | H2O + NAD + N-acetyl-alpha-D-glucosamine <=> NADH + 2 H+ + N-Acetyl-D-glucosaminate | EC 1.1.1.240; dG'0 -7.0 +/- 0.5 kcal/mol (eQuilibrator); KEGG R01202; MetaCyc N-ACETYLHEXOSAMINE-1-DEHYDROGENASE-RXN; Rhea 23144, 23145, 23146, 23147; also called N-acetyl-D-glucosamine:NAD+ 1-oxidoreductase; N-acetyl-D-hexosamine dehydrogenase; N-acetyl-D-hexosamine:NAD+ 1-oxidoreductase; N-acetylhexosamine 1-dehydrogenase
rxn02147 | 6-endo-hydroxycineole:NAD+ 6-oxidoreductase | NAD + 6-endo-Hydroxycineole <=> NADH + H+ + 6-Oxocineole | EC 1.1.1.241; KEGG R02994; MetaCyc 6-ENDO-HYDROXYCINEOLE-DEHYDROGENASE-RXN; also called 6-endo-hydroxycineole dehydrogenase
rxn02234 | (-)-trans-Carveol:NADP+ oxidoreductase | NADP + (-)-trans-Carveol <=> NADPH + H+ + Carvol | EC 1.1.1.243; dG'0 2.2 +/- 0.4 kcal/mol (eQuilibrator); KEGG R03114; MetaCyc CARVEOL-DEHYDROGENASE-RXN; Rhea 13629, 13630, 13631, 13632; also called (-)-trans-carveol dehydrogenase; carveol dehydrogenase
rxn19263 | carveol dehydrogenase | NADP + (-)-trans-Carveol <=> NADPH + H+ + Carvol | EC 1.1.1.243; dG'0 2.2 +/- 0.4 kcal/mol (eQuilibrator); KEGG R03114; MetaCyc CARVEOL-DEHYDROGENASE-RXN; Rhea 13629, 13630, 13631, 13632; also called (-)-trans-Carveol:NADP+ oxidoreductase; (-)-trans-carveol dehydrogenase; (-)-trans-carveol:NADP+ oxidoreductase; obsolete duplicate of rxn02234
rxn00430 | methanol:NAD+ oxidoreductase | NAD + Methanol <=> NADH + Formaldehyde + H+ | EC 1.1.1.244; KEGG R00605; MetaCyc ALCOHOL-DEHYDROGENASE-NADP+-RXN, METHANOL-DEHYDROGENASE-RXN; Rhea 19401, 19402, 19403, 19404; also called alcohol dehydrogenase (methanol); methanol dehydrogenase
rxn38171 | METHANOL-DEHYDROGENASE-RXN.d | NAD + Methanol <=> NADH + Formaldehyde + H+ | EC 1.1.1.244; KEGG R00605; MetaCyc ALCOHOL-DEHYDROGENASE-NADP+-RXN, METHANOL-DEHYDROGENASE-RXN; Rhea 19401, 19402, 19403, 19404; also called alcohol dehydrogenase (methanol); methanol dehydrogenase; methanol:NAD+ oxidoreductase; obsolete duplicate of rxn00430
rxn01597 | cyclohexanol:NAD+ oxidoreductase | NADH + H+ + Cyclohexanone <=> NAD + Hexalin | EC 1.1.1.245, 1.1.1.90; dG'0 -1.0 +/- 1.5 kcal/mol (openTECR); KEGG R02229; MetaCyc CYCLOHEXANOL-DEHYDROGENASE-RXN; Rhea 10044, 10045, 10046, 10047; also called cyclohexanol dehydrogenase
rxn02086 | Medicarpin:NADP+ 2'-oxidoreductase | NADPH + H+ + Vestitone => H2O + NADP + (+)-Medicarpin | EC 1.1.1.246
rxn06278 | Medicarpin:NADP+ 2'-oxidoreductase | NADPH + H+ + Vestitone => H2O + NADP + (-)-Medicarpin | EC 1.1.1.246; KEGG R02915; MetaCyc PTEROCARPIN-SYNTHASE-RXN; also called pterocarpan synthase; pterocarpin synthase
rxn07542 | (6aR,11aR)-3,9-dihydroxypterocarpan:NADP+ 2'-oxidoreductase | NADPH + H+ + 2'-Hydroxydihydrodaidzein => H2O + NADP + (6aR,11aR)-3,9-Dihydroxypterocarpan | EC 1.1.1.246; KEGG R07728; MetaCyc RXN-4504
rxn07562 | (+)-maackiain:NADP+ 2'-oxidoreductase | NADPH + H+ + (+)-Sophorol => H2O + NADP + (+)-Maackiain | EC 1.1.1.246; KEGG R07748
rxn07566 | (-)-maackiain:NADP+ 2'-oxidoreductase | NADPH + H+ + (-)-Sophorol => H2O + NADP + (-)-Maackiain | EC 1.1.1.246; KEGG R07752; MetaCyc RXN-3768
rxn23869 | RXN-3601.c | NADPH + H+ + Vestitone <=> NADP + DMI | EC 1.1.1.246, 1.1.1.348; dG'0 -2.1 +/- 0.4 kcal/mol (eQuilibrator); KEGG R07737; MetaCyc RXN-3601; Rhea 35403, 35404, 35405, 35406; also called (3R,4R)-4'-methoxyisoflavan-2',4,7-triol:NADP+ 4-oxidoreductase
rxn23951 | RXN-4504.v | NADPH + H+ + 2'-Hydroxydihydrodaidzein => H2O + NADP + (6aR,11aR)-3,9-Dihydroxypterocarpan | EC 1.1.1.246; KEGG R07728; MetaCyc RXN-4504; also called (6aR,11aR)-3,9-dihydroxypterocarpan:NADP+ 2'-oxidoreductase; obsolete duplicate of rxn07542
rxn03473 | codeine:NADP+ oxidoreductase | NADP + Codeine <=> NADPH + H+ + Codeinone | EC 1.1.1.247; KEGG R05124; MetaCyc 1.1.1.247-RXN; Rhea 19209, 19210, 19211, 19212; also called codeinone reductase (NADPH)
rxn03213 | salutaridinol:NADP+ 7-oxidoreductase | NADP + Salutaridinol <=> NADPH + H+ + Salutaridine | EC 1.1.1.248; KEGG R04697; MetaCyc 1.1.1.248-RXN; Rhea 10108, 10109, 10110, 10111; also called salutaridine reductase (NADPH)
rxn04932 | D-arabinitol:NAD+ 2-oxidoreductase (D-ribulose-forming) | NAD + D-Lyxitol <=> NADH + H+ + D-Ribulose | EC 1.1.1.250; dG'0 4.2 +/- 0.0 kcal/mol (openTECR); KEGG R07134; MetaCyc 1.1.1.250-RXN; Rhea 17389, 17390, 17391, 17392; also called D-arabinitol 2-dehydrogenase; D-arabinitol 2-dehydrogenase (ribulose-forming)
rxn15657 | D-arabinitol:NAD+ 2-oxidoreductase (D-ribulose-forming) | NAD + D-Lyxitol <=> NADH + H+ + alpha-D-Ribulose | EC 1.1.1.250; dG'0 3.5 +/- 1.1 kcal/mol (openTECR); KEGG R07134
rxn03489 | galactitol-1-phosphate:NAD+ oxidoreductase | NAD + Galactitol 1-phosphate <=> NADH + H+ + L-Tagatose 6-phosphate | EC 1.1.1.251; dG'0 0.1 +/- 1.7 kcal/mol (openTECR); KEGG R05147; MetaCyc 1.1.1.251-RXN; also called galactitol-1-phosphate 5-dehydrogenase
rxn40606 | unnamed reaction | NAD + Galactitol 1-phosphate <=> NADH + H+ + keto-D-tagatose 6-phosphate | EC 1.1.1.251; dG'0 6.4 +/- 0.3 kcal/mol (eQuilibrator); MetaCyc 1.1.1.251-RXN; Rhea 28106, 28107, 28108, 28109
rxn02079 | scytalone:NADP+ delta5-oxidoreductase | NADP + Scytalone => NADPH + H+ + 1,3,6,8-Naphthalenetetrol | EC 1.1.1.252; KEGG R02906; MetaCyc 1.1.1.252-RXN; also called T4HN reductase; tetrahydroxynaphthalene reductase
rxn02381 | Vermelone:NADP+ delta5-oxidoreductase | NADP + Vermelone => NADPH + H+ + 1,3,8-Naphthalenertriol | EC 1.1.1.252; KEGG R03322
rxn01407 | (S)-Carnitine:NAD+ oxidoreductase | NAD + D-Carnitine <=> NADH + H+ + 3-Dehydrocarnitine | EC 1.1.1.254; dG'0 4.3 +/- 1.0 kcal/mol (openTECR); KEGG R01921; MetaCyc 1.1.1.254-RXN; Rhea 11556, 11557, 11558, 11559; also called (S)-carnitine 3-dehydrogenase; D-carnitine dehydrogenase
rxn04933 | mannitol:NAD+ 1-oxidoreductase | NAD + D-Mannitol <=> NADH + H+ + D-Mannose | EC 1.1.1.255; dG'0 4.3 +/- 0.4 kcal/mol (eQuilibrator); KEGG R07135; MetaCyc 1.1.1.255-RXN; Rhea 15029, 15030, 15031, 15032; also called Mannitol dehydrogenase
rxn15658 | mannitol:NAD+ 1-oxidoreductase | NAD + D-Mannitol <=> NADH + H+ + alpha-D-Mannose | EC 1.1.1.255; dG'0 3.9 +/- 0.5 kcal/mol (eQuilibrator); KEGG R07135
rxn15659 | mannitol:NAD+ 1-oxidoreductase | NAD + D-Mannitol <=> NADH + H+ + beta-D-Mannose | EC 1.1.1.255; dG'0 3.9 +/- 0.5 kcal/mol (eQuilibrator); KEGG R07135
rxn16872 | mannitol dehydrogenase | NAD + D-Mannitol <=> NADH + H+ + MANNOSE | EC 1.1.1.255; dG'0 5.9 +/- 0.5 kcal/mol (eQuilibrator); MetaCyc 1.1.1.255-RXN; also called MTD; NAD-dependent mannitol dehydrogenase; mannitol:NAD+ 1-oxidoreductase
rxn32127 | Mannitol dehydrogenase | NAD + D-Mannitol <=> NADH + H+ + D-Mannose | EC 1.1.1.255; dG'0 4.3 +/- 0.4 kcal/mol (eQuilibrator); KEGG R07135; MetaCyc 1.1.1.255-RXN; Rhea 15029, 15030, 15031, 15032; also called mannitol:NAD+ 1-oxidoreductase; obsolete duplicate of rxn04933, rxn32200
rxn32200 | Mannitol dehydrogenase | NAD + D-Mannitol <=> NADH + H+ + D-Mannose | EC 1.1.1.255; dG'0 4.3 +/- 0.4 kcal/mol (eQuilibrator); KEGG R07135; MetaCyc 1.1.1.255-RXN; Rhea 15029, 15030, 15031, 15032; also called mannitol:NAD+ 1-oxidoreductase; obsolete duplicate of rxn04933, rxn32127
rxn03651 | R05349 | NAD + 9-Fluorenol <=> NADH + H+ + 9-Fluorenone | EC 1.1.1.256; dG'0 2.2 +/- 0.4 kcal/mol (eQuilibrator); KEGG R05349; Rhea 12216, 12217, 12218, 12219
rxn03652 | R05350 | NADP + 9-Fluorenol <=> NADPH + H+ + 9-Fluorenone | EC 1.1.1.256; dG'0 2.2 +/- 0.4 kcal/mol (eQuilibrator); KEGG R05350; Rhea 12212, 12213, 12214, 12215
rxn19019 | fluoren-9-ol dehydrogenase | 9-Fluorenol + 2 NAD-P-OR-NOP <=> 9-Fluorenone + 2 NADH-P-OR-NOP | EC 1.1.1.256; MetaCyc 9-FLUORENOL-DEHYDROGENASE-RXN; also called fluoren-9-ol:NAD(P)+ oxidoreductase; not balanced as written (CI:-2)
rxn35681 | fluoren-9-ol dehydrogenase | 2 NADP + 9-Fluorenol <=> 2 NADPH + 9-Fluorenone | EC 1.1.1.256; dG'0 15.7 +/- 0.5 kcal/mol (eQuilibrator); MetaCyc 9-FLUORENOL-DEHYDROGENASE-RXN; also called fluoren-9-ol:NAD(P)+ oxidoreductase; not balanced as written (CI:-2)
rxn35682 | fluoren-9-ol dehydrogenase | 2 NAD + 9-Fluorenol <=> 2 NADH + 9-Fluorenone | EC 1.1.1.256; dG'0 15.7 +/- 0.5 kcal/mol (eQuilibrator); MetaCyc 9-FLUORENOL-DEHYDROGENASE-RXN; also called fluoren-9-ol:NAD(P)+ oxidoreductase; not balanced as written (CI:-2)
rxn45333 | unnamed reaction | 9-Fluorenol + NAD-P-OR-NOP <=> H+ + 9-Fluorenone + NADH-P-OR-NOP | EC 1.1.1.256; MetaCyc 9-FLUORENOL-DEHYDROGENASE-RXN
rxn03583 | 4-(hydroxymethyl)benzenesulfonate:NAD+ oxidoreductase | NAD + 4-Sulfobenzyl alcohol <=> NADH + H+ + 4-Sulfobenzaldehyde | EC 1.1.1.257; dG'0 6.9 +/- 0.3 kcal/mol (eQuilibrator); KEGG R05271; MetaCyc SOLDEHYD-RXN; Rhea 24412, 24413, 24414, 24415; also called 4-(hydroxymethyl)benzenesulfonate dehydrogenase
rxn03595 | 6-Hydroxyhexanoate:NAD oxidoreductase | NAD + 6-Hydroxyhexanoate <=> NADH + H+ + 6-Oxohexanoate | EC 1.1.1.258; dG'0 6.9 +/- 0.3 kcal/mol (eQuilibrator); KEGG R05283; MetaCyc 6-HYDROXYHEXANOATE-OXIDATION-RXN; Rhea 14225, 14226, 14227, 14228; also called 6-hydroxyhexanoate dehydrogenase; 6-hydroxyhexanoate:NAD+ oxidoreductase
rxn03617 | 3-hydroxypimeloyl-CoA:NAD+ oxidoreductase | NAD + 3-Hydroxypimelyl-CoA <=> NADH + H+ + 3-Ketopimelyl-CoA | EC 1.1.1.259; dG'0 6.4 +/- 0.3 kcal/mol (eQuilibrator); KEGG R05305; MetaCyc 1.1.1.259-RXN; Rhea 11168, 11169, 11170, 11171; also called 3-hydroxypimeloyl-CoA dehydrogenase; 3-hydroxypimeloyl-coa dehydrogenase
rxn03948 | Sulcatol:NAD+ oxidoreductase | NAD + Sulcatol <=> NADH + H+ + Sulcatone | EC 1.1.1.260; dG'0 6.4 +/- 0.3 kcal/mol (eQuilibrator); KEGG R05678; MetaCyc 1.1.1.260-RXN; Rhea 24484, 24485, 24486, 24487; also called sulcatone reductase
rxn15545 | sn-Glycerol-1-phosphate:NAD 2-oxidoreductase | NAD + DL-Glyceryl 1-phosphate <=> NADH + H+ + Glycerone-phosphate | EC 1.1.1.261; dG'0 5.6 +/- 1.0 kcal/mol (openTECR); KEGG R05679; MetaCyc 1.1.1.261-RXN; BiGG G1PDH; Rhea 21412, 21413, 21414, 21415; also called AraM; G-1-P dehydrogenase; Gro1PDH; glycerol-1-phosphate dehydrogenase (NAD)
rxn15546 | sn-Glycerol-1-phosphate:NADP 2-oxidoreductase | NADP + DL-Glyceryl 1-phosphate <=> NADPH + H+ + Glycerone-phosphate | EC 1.1.1.261; dG'0 5.9 +/- 0.4 kcal/mol (eQuilibrator); KEGG R05680; MetaCyc 1.1.1.261-RXN; Rhea 21416, 21417, 21418, 21419; also called AraM; G-1-P dehydrogenase; Gro1PDH; glycerol-1-phosphate dehydrogenase [NAD(P)+]
rxn16873 | sn-glycerol-1-phosphate:NAD+ oxidoreductase | DL-Glyceryl 1-phosphate + NAD-P-OR-NOP <=> H+ + Glycerone-phosphate + NADH-P-OR-NOP | EC 1.1.1.261; MetaCyc 1.1.1.261-RXN; also called AraM; G-1-P dehydrogenase; Gro1PDH; glycerol-1-phosphate dehydrogenase [NAD(P)+]
rxn03951 | NAD-dependent threonine 4-phosphate dehydrogenase | NAD + 4-(Phosphonooxy)-threonine <=> NADH + H+ + 2-Amino-3-oxo-4-phosphonooxybutyrate | EC 1.1.1.262; dG'0 5.5 +/- 0.3 kcal/mol (eQuilibrator); KEGG R05681; BiGG THPDH; Rhea 14453, 14454, 14455, 14456
rxn11663 | 4-(phosphonooxy)threonine:NAD oxidoreductase | NAD + 4-(Phosphonooxy)-threonine <=> NADH + CO2 + 3-Amino-2-oxopropyl phosphate | EC 1.1.1.262; KEGG R05837; Rhea 32275, 32276, 32277, 32278
rxn16876 | PdxA | NAD + 4-(Phosphonooxy)-L-threonine <=> NADH + H+ + 2-Amino-3-oxo-4-phosphonooxybutyrate | EC 1.1.1.262; dG'0 5.5 +/- 0.3 kcal/mol (eQuilibrator); MetaCyc 1.1.1.262-RXN; also called 4-(phosphohydroxy)-L-threonine dehydrogenase; 4-(phosphonooxy)-L-threonine:NAD+ oxidoreductase; 4-hydroxythreonine-4-phosphate dehydrogenase; 4-phosphonooxy-L-threonine:NAD+ oxidoreductase
rxn23444 | RXN-13179.c | NAD + 4-(Phosphonooxy)-L-threonine <=> NADH + CO2 + 3-Amino-2-oxopropyl phosphate | EC 1.1.1.262; MetaCyc RXN-13179
rxn03952 | 1,5-Anhydro-D-glucitol:NADP oxidoreductase | NADP + 1,5-Anhydroglucitol <=> NADPH + H+ + 1,5-Anhydro-D-fructose | EC 1.1.1.263; dG'0 2.2 +/- 0.4 kcal/mol (eQuilibrator); KEGG R05682; MetaCyc 1.1.1.263-RXN; Rhea 20665, 20666, 20667, 20668; also called 1,5-anhydro-D-fructose reductase; 1,5-anhydro-D-glucitol:NADP+ oxidoreductase; AF reductase
rxn03953 | L-Idonate:NAD oxidoreductase | NAD + L-Idonate <=> NADH + H+ + 5-Dehydrogluconate | EC 1.1.1.264, 1.1.1.366; dG'0 6.4 +/- 0.3 kcal/mol (eQuilibrator); KEGG R05683; MetaCyc 1.1.1.264-RXN, RXN-12107; BiGG IDOND; Rhea 21172, 21173, 21174, 21175; also called L-idonate 5-dehydrogenase; L-idonate:NAD(P)+ oxidoreductase
rxn16877 | L-idonate 5-dehydrogenase | L-Idonate + NAD-P-OR-NOP <=> H+ + 5-Dehydrogluconate + NADH-P-OR-NOP | EC 1.1.1.264; MetaCyc 1.1.1.264-RXN; also called L-idonate:NAD(P)+ oxidoreductase
rxn03956 | 3-Methylbutanol:NADP oxidoreductase | NADP + Isoamyl alcohol <=> NADPH + H+ + 3-Methylbutanal | EC 1.1.1.265; dG'0 6.9 +/- 0.3 kcal/mol (eQuilibrator); KEGG R05686; MetaCyc 1.1.1.265-RXN; BiGG ALCD24yi; Rhea 18525, 18526, 18527, 18528; also called 3-methylbutanal reductase; 3-methylbutanol:NAD(P)+ oxidoreductase; aldehyde dehydrogenase (isoamyl alcohol, NADP)
rxn16878 | 3-methylbutanal reductase | Isoamyl alcohol + NAD-P-OR-NOP <=> H+ + 3-Methylbutanal + NADH-P-OR-NOP | EC 1.1.1.265; MetaCyc 1.1.1.265-RXN; also called 3-methylbutanol:NAD(P)+ oxidoreductase
rxn03957 | dTDP-4-keto-6-Deoxyglucose reductase | NADP + dTDP-D-fucose <=> NADPH + H+ + dTDP-4-oxo-6-deoxy-D-glucose | EC 1.1.1.266; dG'0 5.2 +/- 0.5 kcal/mol (eQuilibrator); KEGG R05687; MetaCyc 1.1.1.266-RXN; Rhea 36583, 36584, 36585, 36586; also called dTDP-4-dehydro-6-deoxyglucose reductase; dTDP-D-fucose:NADP+ oxidoreductase
rxn03958 | 1-Deoxy-D-xylulose-5-phosphate isomeroreductase | NADP + 2-C-methyl-D-erythritol4-phosphate <=> NADPH + H+ + 1-deoxy-D-xylulose5-phosphate | EC 1.1.1.267; dG'0 7.2 +/- 0.4 kcal/mol (eQuilibrator); KEGG R05688; MetaCyc DXPREDISOM-RXN; BiGG DXPRI, DXPRIi; Rhea 13717, 13718, 13719, 13720; also called 1-deoxy-D-xylulose reductoisomerase; 1-deoxy-D-xylulose-5-phosphate reductoisomerase; 1-deoxy-D-xylulosereductoisomerase; 2-C-methyl-D-erythritol 4-phosphate (MEP) synthase
rxn19646 | 1-deoxy-D-xylulose-5-phosphate isomeroreductase | NADP + 2-C-methyl-D-erythritol4-phosphate <=> NADPH + H+ + 1-deoxy-D-xylulose5-phosphate | EC 1.1.1.267; dG'0 7.2 +/- 0.4 kcal/mol (eQuilibrator); KEGG R05688; MetaCyc DXPREDISOM-RXN; BiGG DXPRI, DXPRIi; Rhea 13717, 13718, 13719, 13720; also called 1-deoxy-D-xylulose reductoisomerase; 1-deoxy-D-xylulose-5-phosphate reductoisomerase; 1-deoxy-D-xylulosereductoisomerase; 2-C-methyl-D-erythritol 4-phosphate (MEP) synthase; obsolete duplicate of rxn03958
rxn34017 | 1-Deoxtxylulose-5-Phosphate Reductoisomerase | NADPH [inside] + 1-deoxy-D-xylulose5-phosphate [outside] <=> NADP [outside] + 2-C-Metnyl-D-erythritol-4-phosphate [outside] | EC 1.1.1.267; not balanced as written (CPDFORMERROR)
rxn03959 | 2-(2-(R)-Hydroxypropylthio)ethanesulfonate dehydrogenase | NAD + 2-(R)-Hydroxypropyl-CoM <=> NADH + H+ + 2-Oxopropyl-CoM | EC 1.1.1.268; dG'0 6.4 +/- 0.3 kcal/mol (eQuilibrator); KEGG R05689; MetaCyc 1.1.1.268-RXN; Rhea 13249, 13250, 13251, 13252; also called 2-(R)-hydroxypropyl-CoM dehydrogenase; 2-[2-(R)-hydroxypropylthio]ethanesulfonate:NAD+ oxidoreductase
rxn03960 | 2-(2-(S)-Hydroxypropylthio)ethanesulfonate dehydrogenase | NAD + 2-(S)-Hydroxypropyl-CoM <=> NADH + H+ + 2-Oxopropyl-CoM | EC 1.1.1.269; dG'0 6.4 +/- 0.3 kcal/mol (eQuilibrator); KEGG R05690; MetaCyc 1.1.1.269-RXN; Rhea 21052, 21053, 21054, 21055; also called 2-(S)-hydroxypropyl-CoM dehydrogenase; 2-[2-(S)-hydroxypropylthio]ethanesulfonate:NAD+ oxidoreductase
rxn03961 | 3-beta-Hydroxy-steroid:NADP+ 3-oxidoreductase | NADP + Lophenol <=> NADPH + H+ + 4alpha-Methyl-5alpha-cholest-7-en-3-one | EC 1.1.1.270; dG'0 2.2 +/- 0.4 kcal/mol (eQuilibrator); KEGG R05691; MetaCyc 1.1.1.270-RXN; Rhea 18409, 18410, 18411, 18412; also called 3-KSR; 3-keto-steroid reductase; 3beta-hydroxy-steroid:NADP+ 3-oxidoreductase
rxn07326 | rxn07326 | NADPH + 4-methylzymosterol => NADP + 3 H+ + 3-Keto-4-methylzymosterol | EC 1.1.1.270; dG'0 -24.8 +/- 0.8 kcal/mol (eQuilibrator); not balanced as written (CI:-4)
rxn14019 | 4alpha-methylzymosterol:NADP+ 3-oxidoreductase | NADPH + H+ + 3-Keto-4-methylzymosterol <=> NADP + 4-methylzymosterol | EC 1.1.1.270; dG'0 -2.2 +/- 0.4 kcal/mol (eQuilibrator); KEGG R07495; MetaCyc RXN66-314; Rhea 36379, 36380, 36381, 36382
rxn16879 | 3beta-hydroxy-steroid:NADP+ 3-oxidoreductase | NADP + Lophenol <=> NADPH + H+ + 4alpha-Methyl-5alpha-cholest-7-en-3-one | EC 1.1.1.270; dG'0 2.2 +/- 0.4 kcal/mol (eQuilibrator); KEGG R05691; MetaCyc 1.1.1.270-RXN; Rhea 18409, 18410, 18411, 18412; also called 3-KSR; 3-beta-Hydroxy-steroid:NADP+ 3-oxidoreductase; 3-keto-steroid reductase; obsolete duplicate of rxn03961
rxn26741 | RXN3O-4110.c | 3-Keto-4-methylzymosterol + Donor-H2 <=> 4-methylzymosterol + Acceptor | EC 1.1.1.270; MetaCyc RXN3O-4110; not balanced as written (CPDFORMERROR)
rxn26742 | RXN3O-4110.r | 3-Keto-4-methylzymosterol + Donor-H2 <=> 4-methylzymosterol + Acceptor | EC 1.1.1.270; MetaCyc RXN3O-4110; not balanced as written (CPDFORMERROR); obsolete duplicate of rxn26741
rxn26846 | RXN66-19.c | NADPH + H+ + 4alpha-methyl-5alpha-cholesta-8-en-3-one <=> NADP + 4alpha-methyl-cholesta-8-enol | EC 1.1.1.270; dG'0 -2.2 +/- 0.4 kcal/mol (eQuilibrator); MetaCyc RXN66-19; Rhea 46832, 46833, 46834, 46835
rxn26847 | RXN66-19.r | NADPH + H+ + 4alpha-methyl-5alpha-cholesta-8-en-3-one <=> NADP + 4alpha-methyl-cholesta-8-enol | EC 1.1.1.270; dG'0 -2.2 +/- 0.4 kcal/mol (eQuilibrator); MetaCyc RXN66-19; Rhea 46832, 46833, 46834, 46835; obsolete duplicate of rxn26846
rxn26880 | RXN66-24.c | NADPH + H+ + 5alpha-cholesta-8-en-3-one <=> NADP + Zymostenol | EC 1.1.1.270; dG'0 -2.2 +/- 0.4 kcal/mol (eQuilibrator); MetaCyc RXN66-24; Rhea 46852, 46853, 46854, 46855; also called zymostenol 3-dehydrogenase
rxn26881 | RXN66-24.r | NADPH + H+ + 5alpha-cholesta-8-en-3-one <=> NADP + Zymostenol | EC 1.1.1.270; dG'0 -2.2 +/- 0.4 kcal/mol (eQuilibrator); MetaCyc RXN66-24; Rhea 46852, 46853, 46854, 46855; also called zymostenol 3-dehydrogenase; obsolete duplicate of rxn26880
rxn26931 | RXN66-314.r | NADPH + H+ + 3-Keto-4-methylzymosterol <=> NADP + 4-methylzymosterol | EC 1.1.1.270; dG'0 -2.2 +/- 0.4 kcal/mol (eQuilibrator); KEGG R07495; MetaCyc RXN66-314; Rhea 36379, 36380, 36381, 36382; also called 4alpha-methylzymosterol:NADP+ 3-oxidoreductase; obsolete duplicate of rxn14019
rxn26965 | RXN66-319.c | NADPH + H+ + 5alpha-cholesta-8,24-dien-3-one <=> NADP + Zymosterol | EC 1.1.1.270; MetaCyc RXN66-319; Rhea 33459, 33460, 33461, 33462; also called zymosterol 3-dehydrogenase
rxn26966 | RXN66-319.r | NADPH + H+ + 5alpha-cholesta-8,24-dien-3-one <=> NADP + Zymosterol | EC 1.1.1.270; MetaCyc RXN66-319; Rhea 33459, 33460, 33461, 33462; also called zymosterol 3-dehydrogenase; obsolete duplicate of rxn26965, rxn33039
rxn33039 | RXN66-319 | NADPH + H+ + 5alpha-cholesta-8,24-dien-3-one <=> NADP + Zymosterol | EC 1.1.1.270; MetaCyc RXN66-319; Rhea 33459, 33460, 33461, 33462; also called zymosterol 3-dehydrogenase; obsolete duplicate of rxn26965, rxn26966
rxn03962 | GDP-L-fucose:NADP+ 4-oxidoreductase (3,5-epimerizing) | NADP + GDP-L-fucose <=> NADPH + H+ + GDP-4-dehydro-D-rhamnose | EC 1.1.1.271; KEGG R05692; BiGG GFUCS; also called GDP-L-fucose synthase; GDP-L-fucosesynthase
rxn04865 | R07059 | GDP-4-dehydro-D-rhamnose <=> GDP-4-keto-6-L-deoxygalactose | EC 1.1.1.271, 5.-.-.-; dG'0 0.0 +/- 0.0 kcal/mol (eQuilibrator); KEGG R07059; MetaCyc FCLEPIM-RXN
rxn04866 | R07060 | NADPH + H+ + GDP-4-keto-6-L-deoxygalactose <=> NADP + GDP-L-fucose | EC 1.1.1.271; KEGG R07060
rxn16880 | GDP-4-keto-6-deoxy-D-mannose-3,5-epimerase-4-reductase | NADP + GUANOSINE_DIPHOSPHATE_FUCOSE <=> NADPH + H+ + GDP-4-dehydro-D-rhamnose | EC 1.1.1.271; MetaCyc 1.1.1.271-RXN; also called GDP-L-fucose synthase; GDP-L-fucose:NADP+ 4-oxidoreductase (3,5-epimerizing)
rxn32399 | GDP-L-fucose synthase | NADPH + H+ + GDP-4-dehydro-D-rhamnose <=> NADP + GDP-L-fucose | EC 1.1.1.271; KEGG R05692; BiGG GFUCS; also called GDP-L-fucose:NADP+ 4-oxidoreductase (3,5-epimerizing); GDP-L-fucosesynthase; obsolete duplicate of rxn03962
rxn41323 | unnamed reaction | NADP + GDP-beta-L-fucose <=> NADPH + H+ + GDP-4-dehydro-D-rhamnose | EC 1.1.1.271; MetaCyc 1.1.1.271-RXN; Rhea 18885, 18886, 18887, 18888
rxn03963 | (R)-2-hydroxyacid:NAD+ oxidoreductase | NAD + (S)-3-Sulfolactate <=> NADH + H+ + 3-Sulfopyruvate | EC 1.1.1.272, 1.1.1.310; dG'0 6.4 +/- 0.3 kcal/mol (eQuilibrator); KEGG R05693; MetaCyc RXN-11689; Rhea 28194, 28195, 28196, 28197; also called (2S)-3-sulfolactate dehydrogenase; (2S)-sulfolactate:NAD+ oxidoreductase; (S)-sulfolactate dehydrogenase; SlcC
rxn03964 | (R)-2-Hydroxyacid:NADP+ oxidoreductase | NADP + (S)-3-Sulfolactate <=> NADPH + H+ + 3-Sulfopyruvate | EC 1.1.1.272; dG'0 6.4 +/- 0.3 kcal/mol (eQuilibrator); KEGG R05694
rxn04934 | (R)-2-hydroxyacid:NAD+ oxidoreductase | NAD + (2R)-3-Sulfolactate <=> NADH + H+ + 3-Sulfopyruvate | EC 1.1.1.272, 1.1.1.337; dG'0 6.4 +/- 0.3 kcal/mol (eQuilibrator); KEGG R07136; MetaCyc 1.1.1.272-RXN, R230-RXN; BiGG SLDx, SLDxi2; Rhea 15533, 15534, 15535, 15536; also called (2R)-3-sulfolactate dehydrogenase (NAD+); (2R)-3-sulfolactate:NAD+ oxidoreductase; L-sulfolactate dehydrogenase (NAD+); L-sulfolactate dehydrogenase (NAD+) (irreversible other direction)